Pathway figure: Lifestyles of intracellular bacterial pathogens
Paper: Strategies used by bacteria to grow in macrophages. Gabriel Mitchell, et al. Microbiol Spectr. ;4(3):10.1128/microbiolspec.MCHD-0012-2015. PMC4922531, F1

Caption: Lifestyles of intracellular bacterial pathogens. () F. tularensis escapes a late endosome (LE)-like vacuole in a T6SS-dependent manner. Following replication in the cytosol, F. tularensis may retranslocate to a membrane-bound compartment resembling an autolysosome. () L. monocytogenes escapes the phagolysosomal pathway using the T2SS (Sec) effectors LLO and PLCs. L. monocytogenes replicates rapidly in the cytosol and hijacks the host actin polymerization machinery to move within and between cells. () B. pseudomallei escapes into the cytosol in a T3SS-dependent manner. B. pseudomallei performs actin-based motility and promotes host cell fusion. () C. burnetii is adapted to the phagolysosomal pathway and resides in a spacious phagolysosomal-like compartment. The Dot/Icm system (T4SS) is required for recruiting the autophagosomal marker LC3 and for vacuole biogenesis. () M. tuberculosis arrests phagosome maturation at the early endosome (EE) stage in a T7SS-dependent manner. () L. pneumophila and B. abortus segregate from the endocytic route at the EE stage, recruit endoplasmic reticulum (ER)-derived vesicles, and form ribosome-studded specialized vacuoles in a T4SS-dependent manner. () C. pneumoniae segregates from the endocytic route and form a unique inclusion vacuole by recruiting Golgi-derived vesicles. C. pneumoniae effectors promote Golgi fragmentation and generate actin filaments around the inclusion. Chlamydia is found in two different forms: the non-replicating infectious elementary body (EB) and the intracytoplasmic replicative reticulate body (RB). T2SS and T3SS effectors are thought to be involved in the intracellular life cycle of Chlamydia. () S. enterica replicates in a late endosome (LE)-like compartment that excludes lysosomal degradation enzymes. The S. enterica containing vacuole migrates to the microtubule-organizing centre (MTOC) and forms Salmonella-induced filaments (Sif) along microtubules in a T3SS-dependent manner.
